MNXR165969: reaction in the MetaNetX namespace

Reaction: a 1,2-diacyl-sn-glycerol (MNXM1108364) + H2O (WATER) = a fatty acid (MNXM1371144) + a monoacylglycerol (MNXM733608)
Not balanced or not checked.

The same reaction in each source database:
- Rhea 18761: a 1,2-diacyl-sn-glycerol + H2O = a monoacylglycerol + a fatty acid + H(+)
